Type: protein
Organism: Homo sapiens

Curated causal relations that act on it:
1. SRC (Proto-oncogene tyrosine-protein kinase Src) up-regulates the activity of [this protein] by phosphorylation at Tyr193 (VQINDNYyEDLTAKD).
  Evidence (PMID 22823520; Homo sapiens, T-98G cell): Phosphorylation-site analysis selects c-Src targets, including [this protein] (NADH dehydrogenase [ubiquinone] flavoprotein 2) at Tyr(193) of respiratory complex I and SDHA (succinate dehydrogenase A) at Tyr(215) of complex II. The phosphorylation of these sites by c-Src is supported by an in vivo assay using cells expressing their phosphorylation-defective mutants.
2. SP1 (Transcription factor Sp1) increases the expression of [this protein] by transcriptional regulation (indirect).
  Evidence (PMID 17786189; Homo sapiens, neuroblastoma cell): Sp1 role in the regulation of complex I subunits, was demonstrated by the ability of the Sp1/DNA binding inhibitor, mithramycin, to inhibit the transcription of NDUFV1 and [this protein], in neuroblastoma cells. In addition, Sp1 activated [this protein] promoter by binding to its three GC-boxes. Both activation and binding were inhibited by mithramycin.

Regulated entity: NDUFV2
Identifier: P19404
Protein name: NADH dehydrogenase [ubiquinone] flavoprotein 2, mitochondrial